2-Carboxy-2,3-dihydro-5,6-dihydroxyindole + Betalamic acid <=> Betanidin + H2O
KEGG reaction R08821

## Equation
2-Carboxy-2,3-dihydro-5,6-dihydroxyindole + Betalamic acid <=> Betanidin + H2O

## Compounds
- H2O (C00001, H2O)
- 2-Carboxy-2,3-dihydro-5,6-dihydroxyindole (C05604, C9H9NO4)
- Betalamic acid (C08538, C9H9NO5)
- Betanidin (C08539, C18H16N2O8)

## Substrate-product pairs
- 2-Carboxy-2,3-dihydro-5,6-dihydroxyindole / Betanidin (RC02350)
- Betalamic acid / Betanidin (RC02351)

## Pathways
- Betalain biosynthesis (map00965)
- Metabolic pathways (map01100)
- Biosynthesis of secondary metabolites (map01110)

## Modules
- Betacyanin biosynthesis, L-tyrosine => amaranthin (M00961)

## Comment
- spontaneous

## References
- Sasaki N et al. Amaranthin in feather cockscombs is synthesized via glucuronylation at the cyclo-DOPA glucoside step in the betacyanin biosynthetic pathway. J Plant Res 118:439-42 (2005) PMID:16247652
